Reaction: L-alanine [side 1] + L-leucine [side 2] = L-alanine [side 2] + L-leucine [side 1]
Mass and charge balanced. Transport between compartments.
Compounds:
- L-alanine (MNXM1105732; chebi:57972), C3H7NO2, charge 0, SMILES C[C@H]([NH3+])C(=O)[O-]
- L-leucine (MNXM1106761; chebi:57427), C6H13NO2, charge 0, SMILES CC(C)C[C@H]([NH3+])C(=O)[O-]

The same reaction in each source database:
- BiGG: L-Alanine [cytosol] + L-Leucine [extracellular] = L-Leucine [cytosol] + L-Alanine [extracellular]
- VMH: L-alanine [extracellular] + L-leucine [cytosol] => L-alanine [cytosol] + L-leucine [extracellular]

Names: Amino Acid-Polyamine-Organocation (APC)
EC numbers: 2.A.3.8.1
Source identifiers: BiGG r1565, VMH r1565
MetaNetX MNXR105522
